D-serine dehydratase (DSD1, YGL196W, UniProt P53095); also called D-serine deaminase, DSD

Organism: Saccharomyces cerevisiae S288C
EC: 4.3.1.18
General function: Involved in D-serine ammonia-lyase activity
Specific function: Converts specifically D-serine to pyruvate and ammonia. May play a role in D-serine detoxification

Pathways:
Glycine, serine and threonine metabolism (ec00260)

Metabolites:
Ammonia; Pyruvic acid; D-Serine

References:
PMID 9046087, PMID 9169869, PMID 17322287, PMID 12748633, PMID 17869212, PMID 17937657